# AT3G20160, geranylgeranyl pyrophosphate synthase 10 (Arabidopsis thaliana)

Lipid-related gene in the LIPID MAPS Proteome Database (LMP010350). Gene ID 821560. UniProt Q9LJY2.

Alternate names: geranylgeranyl pyrophosphate synthase 10
EC Number: 2.5.1.-
Catalytic Activity: (2E,6E)-farnesyl diphosphate + isopentenyl diphosphate = diphosphate + geranylgeranyl diphosphate.
Catalytic Activity: Dimethylallyl diphosphate + isopentenyl diphosphate = diphosphate + geranyl diphosphate.
Catalytic Activity: Geranyl diphosphate + isopentenyl diphosphate = diphosphate + (2E,6E)-farnesyl diphosphate.
Cofactor: Name=Mg(2+); Xref=ChEBI:CHEBI:18420; Evidence={ECO:0000250}; Note=Binds 3 Mg(2+) ions per subunit. {ECO:0000250};
Function: Catalyzes the trans-addition of the three molecules of IPP onto DMAPP to form geranylgeranyl pyrophosphate. {ECO:0000250}.
Pathway: Isoprenoid biosynthesis; farnesyl diphosphate biosynthesis; farnesyl diphosphate from geranyl diphosphate and isopentenyl diphosphate: step 1/1.
Pathway: Isoprenoid biosynthesis; geranyl diphosphate biosynthesis; geranyl diphosphate from dimethylallyl diphosphate and isopentenyl diphosphate: step 1/1.
Pathway: Isoprenoid biosynthesis; geranylgeranyl diphosphate biosynthesis; geranylgeranyl diphosphate from farnesyl diphosphate and isopentenyl diphosphate: step 1/1.
Similarity: Belongs to the FPP/GGPP synthase family. {ECO:0000305}.
Subcellular Location: Mitochondrion {ECO:0000305}.
Subunit: Monomer. {ECO:0000250}.
KEGG pathways: Biosynthesis of secondary metabolites; Metabolic pathways; Terpenoid backbone biosynthesis
GO function: dimethylallyltranstransferase activity (IEA); farnesyltranstransferase activity (ISS); geranyltranstransferase activity (IEA); metal ion binding (IEA)
GO process: carotenoid biosynthetic process (IEA); farnesyl diphosphate biosynthetic process (IEA); geranyl diphosphate biosynthetic process (IEA); geranylgeranyl diphosphate biosynthetic process (IEA)
GO component: mitochondrion (IEA)
Domains: Isoprenoid synthase domain; Polyprenyl synthetase; Polyprenyl synthetase-related